CRYAB: innate immunity interactions
Curated in InnateDB. Organism: Homo sapiens.

APP interacts with CRYAB (physical association). coimmunoprecipitation, brain, PMID 16049941